# The Oxygen-Regulated Protein (ORP) Family (TC 9.B.449)

Transporter Classification Database family. Class 9: Incompletely Characterized Transport Systems; subclass 9.B: Putative transport proteins.

The Oxygen-Regulated Protein (ORP) Family An oxygen regulated protein, the parental member of this family, is of 2156 aas in length with possibly as many as 3 hydrophobic regions long enough to be TMSs, one at residue 210, one at residue 1130 and one at residue 1250. It is also called microtubule-associated protein, and it regulates the stability and length of the microtubule-based axoneme of photoreceptors. It is required for the differentiation of photoreceptor cells and plays a role in the organization of the outer segment of rod and cone photoreceptors ensuring the correct orientation and higher-order stacking of outer segment disks along the photoreceptor axoneme.